MNXR163117: Hydrolysis of Fatty Acyl Coenzyme A (14:1)

Reaction: Tetradecenoyl Coenzyme A (N-C14:1) (MNXM1094327) + H2O (WATER) = (9E)-tetradecenoic acid (MNXM1364443) + CoA (MNXM727276)
Not balanced or not checked.
Compounds:
- Tetradecenoyl Coenzyme A (N-C14:1) (MNXM1094327; biggM:ttdceacoa)
- H2O (WATER; mnx:WATER), H2O, charge 0, SMILES [H]O[H]
- (9E)-tetradecenoic acid (MNXM1364443; chebi:131381), C14H26O2, charge 0, SMILES CCCC/C=C/CCCCCCCC(=O)O
- CoA (MNXM727276; chebi:57287), C21H32N7O16P3S, charge -4, SMILES CC(C)(COP(=O)([O-])OP(=O)([O-])OC[C@H]1O[C@@H](N2C=NC3=C2N=CN=C3N)[C@H](O)[C@@H]1OP(=O)([O-])[O-])[C@@H](O)C(=O)NCCC(=O)NCCS

The same reaction in each source database:
- BiGG TTDCEAc (Hydrolysis of Fatty Acyl Coenzyme A (14:1)): Coenzyme A + H+ + Tetradecenoate (n-C14:1) = H2O H2O + Tetradecenoyl Coenzyme A (N-C14:1)
